glutathione biosynthesis

2 reactions in ModelSEED biochemistry, ordered through shared intermediates.

1. L-glutamate:L-cysteine gamma-ligase (ADP-forming) (rxn00646): ATP + L-Glutamate + L-Cysteine => ADP + Phosphate + H+ + gamma-Glutamylcysteine. EC 6.3.2.2
2. gamma-L-glutamyl-L-cysteine:glycine ligase (ADP-forming) (rxn00351): ATP + Glycine + gamma-Glutamylcysteine => ADP + Phosphate + GSH + H+. EC 6.3.2.3; dG'0 -4.1 +/- 0.7 kcal/mol (eQuilibrator)

Classes: Reductant Biosynthesis; Cofactor, Prosthetic Group, Electron Carrier, and Vitamin Biosynthesis

Contained in: γ-glutamyl cycle